acrylonitrile degradation I (MetaCyc pathway)

2 reactions in ModelSEED biochemistry, ordered through shared intermediates.

1. Acrylamide => H2O + Vinyl cyanide
  acrylamide hydro-lyase, rxn03680; EC 4.2.1.84
2. H2O + Acrylamide => NH3 + Acrylate
  R05551, rxn03839; EC 3.5.1.4; dG'0 -2.0 +/- 0.6 kcal/mol (eQuilibrator)

Classes: Acrylonitrile Degradation; Degradation/Utilization/Assimilation-Other; Degradation/Utilization/Assimilation

Contained in: superpathway of acrylonitrile degradation